Equation: sn-glycerol 3-phosphate + NADP(+) = dihydroxyacetone phosphate + NADPH + H(+)
Left side:
- sn-glycerol 3-phosphate [sn-glycerol 3-phosphate(2−)]: CHEBI:57597; formula C3H7O6P, charge -2; SMILES O=P([O-])([O-])OC[C@H](O)CO
- NADP(+) [NADP(3−)]: CHEBI:58349; formula C21H25N7O17P3, charge -3; SMILES NC(=O)c1ccc[n+]([C@@H]2O[C@H](COP(=O)([O-])OP(=O)([O-])OC[C@H]3O[C@@H](n4cnc5c(N)ncnc54)[C@H](OP(=O)([O-])[O-])[C@@H]3O)[C@@H](O)[C@H]2O)c1
Right side:
- dihydroxyacetone phosphate [glycerone phosphate(2−)]: CHEBI:57642; formula C3H5O6P, charge -2; SMILES O=C(CO)COP(=O)([O-])[O-]
- NADPH [NADPH(4−)]: CHEBI:57783; formula C21H26N7O17P3, charge -4; SMILES NC(=O)C1=CN([C@@H]2O[C@H](COP(=O)([O-])OP(=O)([O-])OC[C@H]3O[C@@H](n4cnc5c(N)ncnc54)[C@H](OP(=O)([O-])[O-])[C@@H]3O)[C@@H](O)[C@H]2O)C=CC1
- H(+) [hydron]: CHEBI:15378; formula H, charge 1; SMILES [H+]
Reaction SMILES (left to right): O=P([O-])([O-])OC[C@H](O)CO.NC(=O)C1=CC=C[N+]([C@@H]2O[C@H](COP(=O)([O-])OP(=O)([O-])OC[C@H]3O[C@@H](N4C=NC5=C4N=CN=C5N)[C@H](OP(=O)([O-])[O-])[C@@H]3O)[C@@H](O)[C@H]2O)=C1>>O=C(CO)COP(=O)([O-])[O-].NC(=O)C1=CN([C@@H]2O[C@H](COP(=O)([O-])OP(=O)([O-])OC[C@H]3O[C@@H](N4C=NC5=C4N=CN=C5N)[C@H](OP(=O)([O-])[O-])[C@@H]3O)[C@@H](O)[C@H]2O)C=CC1.[H+]
Status: approved, chemically balanced.
Specific form of: sn-glycerol 3-phosphate + A = dihydroxyacetone phosphate + AH2 (RHEA:68972)

- Escherichia coli (strain SE11): gpsA (B6I3I7; physiological direction right-to-left; by sequence model)
- Escherichia coli (strain SMS-3-5 / SECEC): gpsA (B1LK47; physiological direction right-to-left; by sequence model)
- Escherichia coli (strain UTI89 / UPEC): gpsA (Q1R4Y7; physiological direction right-to-left; by sequence model)
- Escherichia coli O127:H6 (strain E2348/69 / EPEC): gpsA (B7ULG4; physiological direction right-to-left; by sequence model)
- Escherichia coli O139:H28 (strain E24377A / ETEC): gpsA (A7ZTG2; physiological direction right-to-left; by sequence model)
- Escherichia coli O157:H7: gpsA (P0A6S9; physiological direction right-to-left; by sequence model)
- Escherichia coli O157:H7 (strain EC4115 / EHEC): gpsA (B5YWB0; physiological direction right-to-left; by sequence model)
- Escherichia coli O17:K52:H18 (strain UMN026 / ExPEC): gpsA (B7NER5; physiological direction right-to-left; by sequence model)
- Escherichia coli O1:K1 / APEC: gpsA (A1AHE5; physiological direction right-to-left; by sequence model)
- Escherichia coli O45:K1 (strain S88 / ExPEC): gpsA (B7MFH2; physiological direction right-to-left; by sequence model)
- Escherichia coli O6:H1 (strain CFT073 / ATCC 700928 / UPEC): gpsA (P0A6S8; physiological direction right-to-left; by sequence model)
- Escherichia coli O6:K15:H31 (strain 536 / UPEC): gpsA (Q0TBJ8; physiological direction right-to-left; by sequence model)
- Escherichia coli O7:K1 (strain IAI39 / ExPEC): gpsA (B7NPB7; physiological direction right-to-left; by sequence model)
- Escherichia coli O8 (strain IAI1): gpsA (B7M495; physiological direction right-to-left; by sequence model)
- Escherichia coli O81 (strain ED1a): gpsA (B7N254; physiological direction right-to-left; by sequence model)
- Escherichia coli O9:H4 (strain HS): gpsA (A8A673; physiological direction right-to-left; by sequence model)
- Escherichia fergusonii (strain ATCC 35469 / DSM 13698 / CCUG 18766 / IAM 14443 / JCM 21226 / LMG 7866 / NBRC 102419 / NCTC 12128 / CDC 0568-73): gpsA (B7LTL5; physiological direction right-to-left; by sequence model)
- Exiguobacterium sp. (strain ATCC BAA-1283 / AT1b): gpsA (C4L6M4; physiological direction right-to-left; by sequence model)
- Francisella philomiragia subsp. philomiragia (strain ATCC 25017 / CCUG 19701 / FSC 153 / O#319-036): gpsA (B0U030; physiological direction right-to-left; by sequence model)
- Francisella tularensis subsp. holarctica (strain FTNF002-00 / FTA): gpsA (A7NA69; physiological direction right-to-left; by sequence model)
- Francisella tularensis subsp. holarctica (strain LVS): gpsA (Q2A554; physiological direction right-to-left; by sequence model)
- Francisella tularensis subsp. holarctica (strain OSU18): gpsA (Q0BNG9; physiological direction right-to-left; by sequence model)
- Francisella tularensis subsp. mediasiatica (strain FSC147): gpsA (B2SF49; physiological direction right-to-left; by sequence model)
- Francisella tularensis subsp. novicida (strain ATCC 15482 / CCUG 33449 / U112): gpsA (A0Q4Y5; physiological direction right-to-left; by sequence model)
- Francisella tularensis subsp. tularensis (strain FSC 198): gpsA (Q14HX3; physiological direction right-to-left; by sequence model)
- Francisella tularensis subsp. tularensis (strain SCHU S4 / Schu 4): gpsA (Q5NGH1; physiological direction right-to-left; by sequence model)
- Francisella tularensis subsp. tularensis (strain WY96-3418): gpsA (A4IYT2; physiological direction right-to-left; by sequence model)
- Frankia casuarinae (strain DSM 45818 / CECT 9043 / HFP020203 / CcI3): gpsA (Q2J6X6; physiological direction right-to-left; by sequence model)
- Fusobacterium nucleatum subsp. nucleatum (strain ATCC 25586 / DSM 15643 / BCRC 10681 / CIP 101130 / JCM 8532 / KCTC 2640 / LMG 13131 / VPI 4355): gpsA (Q8RF18; physiological direction right-to-left; by sequence model)
- Geobacillus kaustophilus (strain HTA426): gpsA (Q5KXT1; physiological direction right-to-left; by sequence model)
- Geobacillus thermodenitrificans (strain NG80-2): gpsA (A4IQA1; physiological direction right-to-left; by sequence model)
- Geobacter metallireducens (strain ATCC 53774 / DSM 7210 / GS-15): gpsA (Q39ZR6; physiological direction right-to-left; by sequence model)
- Geobacter sp. (strain M21): gpsA (C6E7R1; physiological direction right-to-left; by sequence model)
- Geobacter sulfurreducens (strain ATCC 51573 / DSM 12127 / PCA): gpsA (P61740; physiological direction right-to-left; by sequence model)
- Glaesserella parasuis serovar 5 (strain SH0165) (Haemophilus parasuis): gpsA (B8F6W7; physiological direction right-to-left; by sequence model)
- Gloeobacter violaceus (strain ATCC 29082 / PCC 7421): gpsA (Q7NF59; physiological direction right-to-left; by sequence model)
- Gluconobacter oxydans (strain 621H) (Gluconobacter suboxydans): gpsA (Q5FPS8; physiological direction right-to-left; by sequence model)
- Haemophilus ducreyi (strain 35000HP / ATCC 700724): gpsA (Q7VNA0; physiological direction right-to-left; by sequence model)
- Haemophilus influenzae (strain 86-028NP): gpsA (Q4QMJ1; physiological direction right-to-left; by sequence model)
- Haemophilus influenzae (strain ATCC 51907 / DSM 11121 / KW20 / Rd): gpsA (P43798; physiological direction right-to-left; by sequence model)
- Haemophilus influenzae (strain PittEE): gpsA (A5UAS0; physiological direction right-to-left; by sequence model)
- Hahella chejuensis (strain KCTC 2396): gpsA (Q2SIH7; physiological direction right-to-left; by sequence model)
- Halalkalibacterium halodurans (strain ATCC BAA-125 / DSM 18197 / FERM 7344 / JCM 9153 / C-125) (Bacillus halodurans): gpsA (Q9KCD2; physiological direction right-to-left; by sequence model)
- Halorhodospira halophila (strain DSM 244 / SL1) (Ectothiorhodospira halophila (strain DSM 244 / SL1)): gpsA (A1WWC7; physiological direction right-to-left; by sequence model)
- Halothermothrix orenii (strain H 168 / OCM 544 / DSM 9562): gpsA (B8CWZ1; physiological direction right-to-left; by sequence model)
- Helicobacter acinonychis (strain Sheeba): gpsA (Q17X25; physiological direction right-to-left; by sequence model)
- Helicobacter hepaticus (strain ATCC 51449 / 3B1): gpsA (Q7VI15; physiological direction right-to-left; by sequence model)
- Helicobacter pylori (strain ATCC 700392 / 26695) (Campylobacter pylori): gpsA (O25614; physiological direction right-to-left; by sequence model)
- Helicobacter pylori (strain HPAG1): gpsA (Q1CSR0; physiological direction right-to-left; by sequence model)
- Helicobacter pylori (strain J99 / ATCC 700824) (Campylobacter pylori J99): gpsA (Q9ZKP0; physiological direction right-to-left; by sequence model)
- Helicobacter pylori (strain P12): gpsA (B6JMI1; physiological direction right-to-left; by sequence model)
- Helicobacter pylori (strain Shi470): gpsA (B2UUA7; physiological direction right-to-left; by sequence model)
- Herminiimonas arsenicoxydans: gpsA (A4G993; physiological direction right-to-left; by sequence model)
- Hydrogenovibrio crunogenus (strain DSM 25203 / XCL-2) (Thiomicrospira crunogena): gpsA (Q31E81; physiological direction right-to-left; by sequence model)
- Hyphomonas neptunium (strain ATCC 15444): gpsA (Q0C3I7; physiological direction right-to-left; by sequence model)
- Idiomarina loihiensis (strain ATCC BAA-735 / DSM 15497 / L2-TR): gpsA (Q5QZB8; physiological direction right-to-left; by sequence model)
- Jannaschia sp. (strain CCS1): gpsA (Q28JW6; physiological direction right-to-left; by sequence model)
- Janthinobacterium sp. (strain Marseille) (Minibacterium massiliensis): gpsA (A6T310; physiological direction right-to-left; by sequence model)
- Klebsiella pneumoniae subsp. pneumoniae (strain ATCC 700721 / MGH 78578): gpsA (A6TFK3; physiological direction right-to-left; by sequence model)
- Klebsiella variicola (strain 342) (Klebsiella pneumoniae): gpsA (B5XTJ2; physiological direction right-to-left; by sequence model)
- Koribacter versatilis (strain Ellin345): gpsA (Q1IPR2; physiological direction right-to-left; by sequence model)
- Lacticaseibacillus casei (strain BL23) (Lactobacillus casei): gpsA (B3WCP6; physiological direction right-to-left; by sequence model)
- Lacticaseibacillus paracasei (strain ATCC 334 / BCRC 17002 / CCUG 31169 / CIP 107868 / KCTC 3260 / NRRL B-441) (Lactobacillus paracasei): gpsA (Q03AM6; physiological direction right-to-left; by sequence model)
- Lactiplantibacillus plantarum (strain ATCC BAA-793 / NCIMB 8826 / WCFS1) (Lactobacillus plantarum): gpsA (Q88YK1; physiological direction right-to-left; by sequence model)
- Lactobacillus acidophilus (strain ATCC 700396 / NCK56 / N2 / NCFM): gpsA (Q5FL70; physiological direction right-to-left; by sequence model)
- Lactobacillus delbrueckii subsp. bulgaricus (strain ATCC 11842 / DSM 20081 / BCRC 10696 / JCM 1002 / NBRC 13953 / NCIMB 11778 / NCTC 12712 / WDCM 00102 / Lb 14): gpsA2 (Q1G8H5; physiological direction right-to-left; by sequence model); gpsA1 (Q93FD0; physiological direction right-to-left; by sequence model)
- Lactobacillus helveticus (strain DPC 4571): gpsA (A8YUC9; physiological direction right-to-left; by sequence model)
- Lactobacillus johnsonii (strain CNCM I-12250 / La1 / NCC 533): gpsA (P61741; physiological direction right-to-left; by sequence model)
- Lactococcus lactis subsp. cremoris (strain MG1363): gpsA (A2RK98; physiological direction right-to-left; by sequence model)
- Lactococcus lactis subsp. cremoris (strain SK11): gpsA (Q02YK1; physiological direction right-to-left; by sequence model)
- Lactococcus lactis subsp. lactis (strain IL1403) (Streptococcus lactis): gpsA (Q9CFX6; physiological direction right-to-left; by sequence model)
- Latilactobacillus sakei subsp. sakei (strain 23K) (Lactobacillus sakei subsp. sakei): gpsA (Q38YA9; physiological direction right-to-left; by sequence model)
- Lawsonia intracellularis (strain PHE/MN1-00): gpsA (Q1MQ45; physiological direction right-to-left; by sequence model)
- Legionella pneumophila (strain Corby): gpsA (A5IEA7; physiological direction right-to-left; by sequence model)
- Legionella pneumophila (strain Lens): gpsA (Q5WUE0; physiological direction right-to-left; by sequence model)
- Legionella pneumophila (strain Paris): gpsA (Q5X2Y0; physiological direction right-to-left; by sequence model)
- Legionella pneumophila subsp. pneumophila (strain Philadelphia 1 / ATCC 33152 / DSM 7513): gpsA (Q5ZT56; physiological direction right-to-left; by sequence model)
- Leifsonia xyli subsp. xyli (strain CTCB07): gpsA (Q6AFK3; physiological direction right-to-left; by sequence model)
- Leptospira biflexa serovar Patoc (strain Patoc 1 / ATCC 23582 / Paris): gpsA (B0SKD9; physiological direction right-to-left; by sequence model)
- Leptospira biflexa serovar Patoc (strain Patoc 1 / Ames): gpsA (B0SAV3; physiological direction right-to-left; by sequence model)
- Leptospira borgpetersenii serovar Hardjo-bovis (strain JB197): gpsA (Q04VF9; physiological direction right-to-left; by sequence model)
- Leptospira borgpetersenii serovar Hardjo-bovis (strain L550): gpsA (Q04Y15; physiological direction right-to-left; by sequence model)
- Leptospira interrogans serogroup Icterohaemorrhagiae serovar Lai (strain 56601): gpsA (Q8EZB6; physiological direction right-to-left; by sequence model)
- Leptospira interrogans serogroup Icterohaemorrhagiae serovar copenhageni (strain Fiocruz L1-130): gpsA (P61742; physiological direction right-to-left; by sequence model)
- Leptothrix cholodnii (strain ATCC 51168 / LMG 8142 / SP-6) (Leptothrix discophora (strain SP-6)): gpsA (B1Y6P0; physiological direction right-to-left; by sequence model)
- Leuconostoc citreum (strain KM20): gpsA (B1MZX5; physiological direction right-to-left; by sequence model)
- Leuconostoc mesenteroides subsp. mesenteroides (strain ATCC 8293 / DSM 20343 / BCRC 11652 / CCM 1803 / JCM 6124 / NCDO 523 / NBRC 100496 / NCIMB 8023 / NCTC 12954 / NRRL B-1118 / 37Y): gpsA (Q03YL0; physiological direction right-to-left; by sequence model)
- Levilactobacillus brevis (strain ATCC 367 / BCRC 12310 / CIP 105137 / JCM 1170 / LMG 11437 / NCIMB 947 / NCTC 947) (Lactobacillus brevis): gpsA (Q03SN4; physiological direction right-to-left; by sequence model)
- Ligilactobacillus salivarius (strain UCC118) (Lactobacillus salivarius): gpsA (Q1WV00; physiological direction right-to-left; by sequence model)
- Limosilactobacillus fermentum (strain NBRC 3956 / LMG 18251) (Lactobacillus fermentum): gpsA (B2GAJ3; physiological direction right-to-left; by sequence model)
- Limosilactobacillus reuteri (strain DSM 20016) (Lactobacillus reuteri): gpsA (A5VIG6; physiological direction right-to-left; by sequence model)
- Limosilactobacillus reuteri subsp. reuteri (strain JCM 1112) (Lactobacillus reuteri): gpsA (B2G5Z4; physiological direction right-to-left; by sequence model)
- Listeria innocua serovar 6a (strain ATCC BAA-680 / CLIP 11262): gpsA (Q92A72; physiological direction right-to-left; by sequence model)
- Listeria monocytogenes serotype 4a (strain HCC23): gpsA (B8DBZ0; physiological direction right-to-left; by sequence model)
- Listeria monocytogenes serotype 4b (strain CLIP80459): gpsA (C1KWN6; physiological direction right-to-left; by sequence model)
- Listeria monocytogenes serotype 4b (strain F2365): gpsA (Q71Y79; physiological direction right-to-left; by sequence model)
- Listeria monocytogenes serovar 1/2a (strain ATCC BAA-679 / EGD-e): gpsA (Q8Y5W9; physiological direction right-to-left; by sequence model)
- Listeria welshimeri serovar 6b (strain ATCC 35897 / DSM 20650 / CCUG 15529 / CIP 8149 / NCTC 11857 / SLCC 5334 / V8): gpsA (A0AK48; physiological direction right-to-left; by sequence model)
- Lysinibacillus sphaericus (strain C3-41): gpsA (B1HT97; physiological direction right-to-left; by sequence model)
- Macrococcoides caseolyticum (strain JCSC5402) (Macrococcus caseolyticus): gpsA (B9E6L4; physiological direction right-to-left; by sequence model)
- Malacoplasma penetrans (strain HF-2) (Mycoplasma penetrans): gpsA (Q8EWH5; physiological direction right-to-left; by sequence model)
- Mannheimia succiniciproducens (strain KCTC 0769BP / MBEL55E): gpsA (Q65QE0; physiological direction right-to-left; by sequence model)
- Maricaulis maris (strain MCS10) (Caulobacter maris): gpsA (Q0ATQ3; physiological direction right-to-left; by sequence model)
- Maridesulfovibrio salexigens (strain ATCC 14822 / DSM 2638 / NCIMB 8403 / VKM B-1763) (Desulfovibrio salexigens): gpsA (C6BYZ0; physiological direction right-to-left; by sequence model)
- Mesoplasma florum (strain ATCC 33453 / NBRC 100688 / NCTC 11704 / L1) (Acholeplasma florum): gpsA (Q6F1R6; physiological direction right-to-left; by sequence model)
- Mesorhizobium japonicum (strain LMG 29417 / CECT 9101 / MAFF 303099) (Mesorhizobium loti (strain MAFF 303099)): gpsA (P58142; physiological direction right-to-left; by sequence model)
- Methanothermobacter thermautotrophicus (strain ATCC 29096 / DSM 1053 / JCM 10044 / NBRC 100330 / Delta H) (Methanobacterium thermoautotrophicum): gpsA (O26468; physiological direction right-to-left; by sequence model)
- Methylibium petroleiphilum (strain ATCC BAA-1232 / LMG 22953 / PM1): gpsA (A2SDP0; physiological direction right-to-left; by sequence model)
- Methylobacillus flagellatus (strain ATCC 51484 / DSM 6875 / VKM B-1610 / KT): gpsA (Q1GZ87; physiological direction right-to-left; by sequence model)
- Methylobacterium radiotolerans (strain ATCC 27329 / DSM 1819 / JCM 2831 / NBRC 15690 / NCIMB 10815 / 0-1): gpsA (B1M7L6; physiological direction right-to-left; by sequence model)
- Methylococcus capsulatus (strain ATCC 33009 / NCIMB 11132 / Bath): gpsA (Q604K1; physiological direction right-to-left; by sequence model)
- Moorella thermoacetica (strain ATCC 39073 / JCM 9320): gpsA (Q2RIV6; physiological direction right-to-left; by sequence model)
- Mycobacterium avium (strain 104): gpsA (A0QLB8; physiological direction right-to-left; by sequence model)
- Mycobacterium bovis (strain ATCC BAA-935 / AF2122/97): gpsA2 (P59961; physiological direction right-to-left; by sequence model); gpsA1 (P64189; physiological direction right-to-left; by sequence model)
- Mycobacterium leprae (strain TN): gpsA (Q9CBR9; physiological direction right-to-left; by sequence model)
- Mycobacterium tuberculosis (strain ATCC 25618 / H37Rv): gpsA1 (P9WN75; physiological direction right-to-left; by sequence model); gpsA2 (P9WN77; physiological direction right-to-left; by sequence model)
- Mycobacterium tuberculosis (strain CDC 1551 / Oshkosh): gpsA1 (P9WN74; physiological direction right-to-left; by sequence model); gpsA2 (P9WN76; physiological direction right-to-left; by sequence model)
- Mycolicibacterium paratuberculosis (strain ATCC BAA-968 / K-10) (Mycobacterium paratuberculosis): gpsA1 (P61743; physiological direction right-to-left; by sequence model); gpsA2 (P61744; physiological direction right-to-left; by sequence model)
- Mycoplasma mobile (strain ATCC 43663 / 163K / NCTC 11711) (Mesomycoplasma mobile): gpsA (Q6KHG2; physiological direction right-to-left; by sequence model)
- Myxococcus xanthus (strain DK1622): gpsA (Q1DCL2; physiological direction right-to-left; by sequence model)
- Neisseria gonorrhoeae (strain ATCC 700825 / FA 1090): gpsA (Q5F5A8; physiological direction right-to-left; by sequence model)
- Neisseria gonorrhoeae (strain NCCP11945): gpsA (B4RQK9; physiological direction right-to-left; by sequence model)
- Neisseria meningitidis serogroup A / serotype 4A (strain DSM 15465 / Z2491): gpsA (Q9JWH0; physiological direction right-to-left; by sequence model)
- Neisseria meningitidis serogroup B (strain ATCC BAA-335 / MC58): gpsA (Q9JXG6; physiological direction right-to-left; by sequence model)
- Neisseria meningitidis serogroup C (strain 053442): gpsA (A9M084; physiological direction right-to-left; by sequence model)
- Neisseria meningitidis serogroup C / serotype 2a (strain ATCC 700532 / DSM 15464 / FAM18): gpsA (A1KWD9; physiological direction right-to-left; by sequence model)
- Nitratidesulfovibrio vulgaris (strain ATCC 29579 / DSM 644 / CCUG 34227 / NCIMB 8303 / VKM B-1760 / Hildenborough) (Desulfovibrio vulgaris): gpsA (P61739; physiological direction right-to-left; by sequence model)
- Nitratidesulfovibrio vulgaris (strain DP4) (Desulfovibrio vulgaris): gpsA (A1V9Y4; physiological direction right-to-left; by sequence model)
- Nitratiruptor sp. (strain SB155-2): gpsA (A6Q3B2; physiological direction right-to-left; by sequence model)
- Nitrobacter hamburgensis (strain DSM 10229 / NCIMB 13809 / X14): gpsA (Q1QQP7; physiological direction right-to-left; by sequence model)
- Nitrobacter winogradskyi (strain ATCC 25391 / DSM 10237 / CIP 104748 / NCIMB 11846 / Nb-255): gpsA (Q3SVF5; physiological direction right-to-left; by sequence model)
- Nitrosococcus oceani (strain ATCC 19707 / BCRC 17464 / JCM 30415 / NCIMB 11848 / C-107): gpsA (Q3JF19; physiological direction right-to-left; by sequence model)
- Nitrosomonas europaea (strain ATCC 19718 / CIP 103999 / KCTC 2705 / NBRC 14298): gpsA (Q82SU6; physiological direction right-to-left; by sequence model)
- Nitrosomonas eutropha (strain DSM 101675 / C91 / Nm57): gpsA (Q0AIA0; physiological direction right-to-left; by sequence model)
- Nitrosospira multiformis (strain ATCC 25196 / NCIMB 11849 / C 71): gpsA (Q2Y9Z2; physiological direction right-to-left; by sequence model)
- Nocardia farcinica (strain IFM 10152): gpsA (Q5YRY6; physiological direction right-to-left; by sequence model)
- Nostoc sp. (strain PCC 7120 / SAG 25.82 / UTEX 2576): gpsA (Q8YWC2; physiological direction right-to-left; by sequence model)
- Novosphingobium aromaticivorans (strain ATCC 700278 / DSM 12444 / CCUG 56034 / CIP 105152 / NBRC 16084 / F199): gpsA (Q2G4K3; physiological direction right-to-left; by sequence model)
- Oceanobacillus iheyensis (strain DSM 14371 / CIP 107618 / JCM 11309 / KCTC 3954 / HTE831): gpsA (Q8EQA9; physiological direction right-to-left; by sequence model)
- Oleidesulfovibrio alaskensis (strain ATCC BAA-1058 / DSM 17464 / G20) (Desulfovibrio alaskensis): gpsA (Q30WH4; physiological direction right-to-left; by sequence model)
- Onion yellows phytoplasma (strain OY-M): gpsA (P61745; physiological direction right-to-left; by sequence model)
- Orientia tsutsugamushi (strain Boryong) (Rickettsia tsutsugamushi): gpsA (A5CE97; physiological direction right-to-left; by sequence model)
- Orientia tsutsugamushi (strain Ikeda) (Rickettsia tsutsugamushi): gpsA (B3CSW2; physiological direction right-to-left; by sequence model)
- Paraburkholderia phymatum (strain DSM 17167 / CIP 108236 / LMG 21445 / STM815) (Burkholderia phymatum): gpsA (B2JC99; physiological direction right-to-left; by sequence model)
- Paraburkholderia phytofirmans (strain DSM 17436 / LMG 22146 / PsJN) (Burkholderia phytofirmans): gpsA (B2SX19; physiological direction right-to-left; by sequence model)
- Paraburkholderia xenovorans (strain LB400): gpsA (Q146B6; physiological direction right-to-left; by sequence model)
- Paracidovorax citrulli (strain AAC00-1) (Acidovorax citrulli): gpsA (A1TTW1; physiological direction right-to-left; by sequence model)
- Paracoccus denitrificans (strain Pd 1222): gpsA (A1B3J7; physiological direction right-to-left; by sequence model)
- Parafrankia sp. (strain EAN1pec): gpsA (A8L577; physiological direction right-to-left; by sequence model)
- Paramagnetospirillum magneticum (strain ATCC 700264 / AMB-1) (Magnetospirillum magneticum): gpsA (Q2W015; physiological direction right-to-left; by sequence model)
- Parvibaculum lavamentivorans (strain DS-1 / DSM 13023 / NCIMB 13966): gpsA (A7HST0; physiological direction right-to-left; by sequence model)
- Pasteurella multocida (strain Pm70): gpsA (Q9CL17; physiological direction right-to-left; by sequence model)
- Paucimonas lemoignei (Pseudomonas lemoignei): gpsA (Q59680; physiological direction right-to-left; by sequence model)
- Pectobacterium atrosepticum (strain SCRI 1043 / ATCC BAA-672) (Erwinia carotovora subsp. atroseptica): gpsA (Q6DAT0; physiological direction right-to-left; by sequence model)
- Pectobacterium carotovorum subsp. carotovorum (strain PC1): gpsA (C6DIA2; physiological direction right-to-left; by sequence model)
- Pediococcus pentosaceus (strain ATCC 25745 / CCUG 21536 / LMG 10740 / 183-1w): gpsA (Q03GY3; physiological direction right-to-left; by sequence model)
- Pelodictyon phaeoclathratiforme (strain DSM 5477 / BU-1): gpsA (B4SGX6; physiological direction right-to-left; by sequence model)
- Pelotomaculum thermopropionicum (strain DSM 13744 / JCM 10971 / SI): gpsA (A5D1U4; physiological direction right-to-left; by sequence model)
- Petrotoga mobilis (strain DSM 10674 / SJ95): gpsA (A9BHX5; physiological direction right-to-left; by sequence model)
- Photobacterium profundum (strain SS9): gpsA (Q6LVK9; physiological direction right-to-left; by sequence model)
- Photorhabdus laumondii subsp. laumondii (strain DSM 15139 / CIP 105565 / TT01) (Photorhabdus luminescens subsp. laumondii): gpsA (Q7MY54; physiological direction right-to-left; by sequence model)
- Phytoplasma australiense: gpsA (B1VAP5; physiological direction right-to-left; by sequence model)
- Phytoplasma mali (strain AT): gpsA (B3R0E3; physiological direction right-to-left; by sequence model)
- Polaromonas naphthalenivorans (strain CJ2): gpsA (A1VKS0; physiological direction right-to-left; by sequence model)
- Polaromonas sp. (strain JS666 / ATCC BAA-500): gpsA (Q12F46; physiological direction right-to-left; by sequence model)
- Polynucleobacter asymbioticus (strain DSM 18221 / CIP 109841 / QLW-P1DMWA-1) (Polynucleobacter necessarius subsp. asymbioticus): gpsA (A4T092; physiological direction right-to-left; by sequence model)
- Polynucleobacter necessarius subsp. necessarius (strain STIR1): gpsA (B1XS88; physiological direction right-to-left; by sequence model)
- Prosthecochloris aestuarii (strain DSM 271 / SK 413): gpsA (B4S674; physiological direction right-to-left; by sequence model)
- Protochlamydia amoebophila (strain UWE25): gpsA (Q6MF42; physiological direction right-to-left; by sequence model)
- Pseudoalteromonas translucida (strain TAC 125): gpsA (Q3IIE0; physiological direction right-to-left; by sequence model)
- Pseudomonas aeruginosa (strain ATCC 15692 / DSM 22644 / CIP 104116 / JCM 14847 / LMG 12228 / 1C / PRS 101 / PAO1): gpsA (Q9I3A8; physiological direction right-to-left; by sequence model)
- Pseudomonas aeruginosa (strain LESB58): gpsA (B7UVA7; physiological direction right-to-left; by sequence model)
- Pseudomonas aeruginosa (strain UCBPP-PA14): gpsA (Q02K99; physiological direction right-to-left; by sequence model)
- Pseudomonas entomophila (strain DSM 28517 / CCUG 61470 / CECT 7985 / L48): gpsA (Q1I7N0; physiological direction right-to-left; by sequence model)
- Pseudomonas fluorescens (strain ATCC BAA-477 / NRRL B-23932 / Pf-5): gpsA (Q4KFW6; physiological direction right-to-left; by sequence model)
- Pseudomonas fluorescens (strain Pf0-1): gpsA (Q3K8F9; physiological direction right-to-left; by sequence model)
- Pseudomonas fluorescens (strain SBW25): gpsA (C3K747; physiological direction right-to-left; by sequence model)
- Pseudomonas paraeruginosa (strain DSM 24068 / PA7) (Pseudomonas aeruginosa (strain PA7)): gpsA (A6V7H8; physiological direction right-to-left; by sequence model)
- Pseudomonas putida (strain ATCC 47054 / DSM 6125 / CFBP 8728 / NCIMB 11950 / KT2440): gpsA (Q88FC9; physiological direction right-to-left; by sequence model)
- Pseudomonas putida (strain ATCC 700007 / DSM 6899 / JCM 31910 / BCRC 17059 / LMG 24140 / F1): gpsA (A5W144; physiological direction right-to-left; by sequence model)
- Pseudomonas putida (strain GB-1): gpsA (B0KNV2; physiological direction right-to-left; by sequence model)
- Pseudomonas putida (strain W619): gpsA (B1JAT7; physiological direction right-to-left; by sequence model)
- Pseudomonas savastanoi pv. phaseolicola (strain 1448A / Race 6) (Pseudomonas syringae pv. phaseolicola (strain 1448A / Race 6)): gpsA (Q48K59; physiological direction right-to-left; by sequence model)
- Pseudomonas syringae pv. syringae (strain B728a): gpsA (Q4ZUV7; physiological direction right-to-left; by sequence model)
- Pseudomonas syringae pv. tomato (strain ATCC BAA-871 / DC3000): gpsA (Q883Y4; physiological direction right-to-left; by sequence model)
- Psychrobacter arcticus (strain DSM 17307 / VKM B-2377 / 273-4): gpsA (Q4FS72; physiological direction right-to-left; by sequence model)
- Psychrobacter cryohalolentis (strain ATCC BAA-1226 / DSM 17306 / VKM B-2378 / K5): gpsA (Q1QBS6; physiological direction right-to-left; by sequence model)
- Psychromonas ingrahamii (strain DSM 17664 / CCUG 51855 / 37): gpsA (A1SZH9; physiological direction right-to-left; by sequence model)
- Ralstonia nicotianae (strain ATCC BAA-1114 / GMI1000) (Ralstonia solanacearum): gpsA (Q8Y2H9; physiological direction right-to-left; by sequence model)

Enzyme classification: EC 1.1.1.94, glycerol-3-phosphate dehydrogenase [NAD(P)(+)]
Gene Ontology function: GO:0141153 glycerol-3-phosphate dehydrogenase (NADP+) activity
Cross-references: EcoCyc GLYC3PDEHYDROGBIOSYN-RXN; MetaCyc GLYC3PDEHYDROGBIOSYN-RXN; KEGG R00844
Rhea entry RHEA:11096. (part 2 of 3)
